# yxbB to yxaM operon

Organism: Bacillus subtilis 168
Source: SubtiWiki

Genes in order:
1. yxbB (BSU_39890): putative S-adenosyl-L-methionine-dependent methyltransferase
2. yxbA (BSU_39900): putative D-aspartate ligase
3. yxnB (BSU_39910): unknown
4. asnH (BSU_39920): asparagine synthetase (glutamine-hydrolysing)
5. yxaM (BSU_39930): unknown

Repressed by: abrB, codY
Sigma factor: sigA
